MiR-155 targets the JAK/STAT pathway
MicroRNAs in Cardiac Hypertrophy. Nadine Wehbe, et al. Int J Mol Sci. 2019 Oct;20(19):4714. PMC6801828, Figure 5

MiR-155 targets the JAK/STAT pathway. The macrophage-expressed miR-155 silences SOCS1 and alleviates its negative regulation of STAT3 phosphorylation. Phosphorylated STAT3 results in inflammation, leading to pro-hypertrophic paracrine signaling to nearby cardiomyocytes. Activation of STAT3 in cardiomyocytes promotes hypertrophy. JAK: Janus kinase; STAT: signal transducer and activator of transcription; IL-6: interleukin 6; IL-6R: interleukin 6 receptor; SOCS1: suppressor of cytokine signaling 1; gp130: glycoprotein 130.
